Summary of major metabolic pathways and processes of plant peroxisomes as identified by proteomics
Arabidopsis peroxisome proteomics. John D. Bussell, et al. Front Plant Sci. 2013;4:101. PMC3633942, F1

Summary of major metabolic pathways and processes of plant peroxisomes as identified by proteomics. The peroxisome plays a key role in sequestering reactions that evolve reactive oxygen species (). This is highlighted by the diverse oxidases (downward pointing arrows) that generate H2O2, and the detoxification of ROS by catalase and other enzymes. Photorespiration and β-oxidation are emphasized in the center of the figure as the major pathways. The dehydrogenases of β-oxidation are primarily dependent on NAD+ as an electron acceptor. Hydroxypyruvate reductase (HPR) of photorespiration requires NADH and this shift in redox requirements is depicted by the interchange between OAA/NADH on the one hand and malate/NAD+ on the other. NADPH is also required by β-oxidation for pathways including unsaturated FA catabolism and JA synthesis. Peroxisome-localized pathways (e.g., glyoxylate cycle, CoA metabolism, OPPP, Asc-GSH cycle) that can be linked with classic peroxisome metabolism are indicated as regular ellipses. The unconnected (pseudouridine catabolism, MVA pathway, biotin synthesis) or tentatively connected (phylloquinone synthesis, methylglyoxal detoxification) clouds are new additions to the list of known or proposed peroxisome-localized pathways () and are not readily related to core peroxisome metabolism. KEY: Oxidases: PAO, polyamine oxidase; SOX, sarcosine oxidase; SOX1, sulfite oxidase; GOX, glycolate oxidase; ACX, acyl-CoA oxidase. Substrate classes: FA, fatty acid; IBA, indole-3-butyric acid; OPDA, 12-oxo-phytodienoic acid; CA, cinnamic acid; BCFA, branched chain fatty acid; Product classes: IAA, indole-3-acetic acid; JA, jasmonic acid; BA, benzoic acid; OAA, oxaloacetic acid. Other enzymes and pathways: MDAR, monodehydroascorbate reductase; APX, ascorbate peroxidase; Asc-GSH, ascorbate-glutathione cycle; OPPP, oxidative pentose phosphate pathway; MVA, mevalonate; IDHP, NADP-dependent isocitrate dehydrogenase.

Candidate Mus musculus genes, from OCR of the figure and alias matching: fa, ba, Sox1
